Complex: Piccolo NuA4 histone acetyltransferase complex
Organism: Homo sapiens
Complex Portal accession: CPX-709
Also called: EPC1:ING3:TIP60 complex; EPC1:ING3:HTATIP complex; Enhancer of polycomb homolog 1:ING3:KAT5 complex; EPC1:Inhibitor of growth protein 3:KAT5; picNuA4 complex

Histone acetyltransferase complex which is involved in transcriptional activation of selected genes, principally by acetylation of nucleosomal histone H4 and H2A. Also acts as the catalytic core of the NuA4 histone acetyltransferase complex.

Gene Ontology: positive regulation of transcription by RNA polymerase II (GO:0045944); histone acetyltransferase activity (GO:0004402); nucleus (GO:0005634); Piccolo NuA4 histone acetyltransferase complex (GO:0032777)

Components:
- KAT5 (Histone acetyltransferase KAT5, UniProt Q92993)
- EPC1 (Enhancer of polycomb homolog 1, UniProt Q9H2F5)
- ING3 (Inhibitor of growth protein 3, UniProt Q9NXR8)

EC: 2.3.1.48
Rhea reactions: RHEA:21992, RHEA:45948
Evidence: biological system reconstruction evidence based on inference from background scientific knowledge used in manual assertion (ECO:0005547)
References: PMID 14966270